Pathway figure: Systems-based framework to computationally describe putative transcription factors and signaling pathways regulating glycan biosynthesis
Paper: A systems-based framework to computationally describe putative transcription factors and signaling pathways regulating glycan biosynthesis. Theodore Groth, et al. Beilstein J Org Chem. 2021;17:1712-1724. PMC8313979, F1

Caption: A systems glycobiology framework to link multi-OMICs data. a) Cell signaling proceeds to trigger TF activity. The binding of TFs to sites proximal to the TSS triggers glycogene expression. A complex set of reaction pathways then results in the synthesis of various carbohydrate types, many of which are either secreted or expressed on the cell surface. b) Data available at various resources can establish the link between cell signaling and glycan biosynthesis. The Reactome DB contains cell signaling knowledge. Chip-Seq and RNA-Seq data available at the Cistrome Cancer DB describe the link between the TFs and glycogenes. Pathway curation at GlycoEnzDB establishes the link between glycogenes and glycan structures. Cell illustration created using BioRender (https://biorender.com/).
